Transport systems of one family in the Transporter Classification Database (Putative transport proteins).

Uncharacterized protein of 261 aas and 8 TMSs.
Example: UP of Prevotella bryantii
Protein: WP_094447971.1 - hypothetical protein - Prevotella bryantii - 8 TMS

Uncharacterized protein of 253 aas and 7 TMSs.
Example: UP of Niabella drilacis
Protein: WP_090389528.1 - hypothetical protein - Niabella drilacis - 8 TMS

Uncharacterized protein of 256 aas and 9 TMSs.
Example: UP of Candidatus Arthromitus
Protein: WP_066760536.1 - hypothetical protein - Candidatus Arthromitus sp. SFB-turkey - 9 TMS

Uncharacterized protein of 252 aas and 8 TMSs in a 2 + 2 + 2 + 2 arrangement.
Example: UP of Limnohabitans planktonicus
Protein: WP_053176263.1 - hypothetical protein - Limnohabitans planktonicus - 6 TMS

This is The Uncharacterized Bacterial Protein-14 (UBP14) Family (TC 9.B.268).